Organism: Streptococcus mutans serotype c (strain ATCC 700610 / UA159)

Sub-pathway: L-glutamate 5-semialdehyde from L-glutamate
Step 1 of 2: Glutamate 5-kinase, gene proB (SMU_449), UniProt Q8DVN0, EC 2.7.2.11
  L-glutamate + ATP = L-glutamyl 5-phosphate + ADP [RHEA:14877]
  Location: Cytoplasm
  Function: Catalyzes the transfer of a phosphate group to glutamate to form L-glutamate 5-phosphate.
  Evidence for the pathway: by sequence model
Step 2 of 2: Gamma-glutamyl phosphate reductase, gene proA (SMU_450), UniProt Q8DVM9, EC 1.2.1.41
  L-glutamate 5-semialdehyde + phosphate + NADP(+) = L-glutamyl 5-phosphate + NADPH + H(+) [RHEA:19541]
  Location: Cytoplasm
  Function: Catalyzes the NADPH-dependent reduction of L-glutamate 5-phosphate into L-glutamate 5-semialdehyde and phosphate. The product spontaneously undergoes cyclization to form 1-pyrroline-5-carboxylate.
  Evidence for the pathway: by sequence model

Pathway: L-proline biosynthesis (amino-acid biosynthesis) in Streptococcus mutans serotype c (strain ATCC 700610 / UA159).
